One subsystem of OptFlux repository model AraGEM, a genome-scale metabolic model of Arabidopsis thaliana: 3 reactions and 2 genes.

1. methylmalonate-semialdehyde dehydrogenase, putative, EC 1.2.1.18
   3-Oxopropanoate + CoA_c + NAD+ => Acetyl-CoA + CO2_c + NADH + H+_c  (cytosol)

2. triosephosphate isomerase, chloroplast, putative, EC 5.3.1.1
   (2R)-2-Hydroxy-3-(phosphonooxy)-propanal_c <=> Glycerone phosphate_c  (cytosol)
   Genes: TIM or TPI

3. triosephosphate isomerase, chloroplast, putative, EC 5.3.1.1
   (2R)-2-Hydroxy-3-(phosphonooxy)-propanal_p <=> Glycerone phosphate_p  (plastid)
   Genes: TIM or TPI

Genes: TIM, TPI

Subsystem: Inositol metabolism